Protoheme biosynthesis in Actinobacillus pleuropneumoniae serotype 5b (strain L20)

Class: Porphyrin-containing compound metabolism

Sub-pathway: protoheme from protoporphyrin-IX
Step 1 of 1: Ferrochelatase, gene hemH (APL_1937), UniProt A3N3M9, EC 4.98.1.1
  heme b + 2 H(+) = protoporphyrin IX + Fe(2+) [RHEA:22584]
  Location: Cytoplasm
  Function: Catalyzes the ferrous insertion into protoporphyrin IX.
  Evidence for the pathway: by sequence model
